SynGO synapse annotation of Lrfn5
GO-CAM causal activity model. Organism: Rattus norvegicus.
Rationale: SALM5 interacts with LAR in cell aggregation assays. SALM5 directly interacts with LAR. Soluble LAR inhibits SALM5-dependent synapsin I clustering.. Experimental description: Materials and Methods Mixed-culture assay primary hippocampal neuron cultures at DIV 9/10 prepared from E18-19 rat hippocampi were cocultured with HEK293T cells. DNA constructs and antibodies For Myc tagging of SALMs, the epitope was inserted between aa 16 and 17 of mouse SALM3 and aa 19 and 20 of mouse SALM5, respectively, in pGW1 (British Biotechnology).
Gene products: Lrfn5

Annotated activities:
1. activity of Lrfn5 [PMID 27225731]
   part of: synaptic membrane adhesion (occurs in hippocampal formation) [PMID 27225731]